Pathway figure: Wnt signaling: a promising target for osteoarthritis therapy
Paper: Wnt signaling: a promising target for osteoarthritis therapy. Yudan Wang, et al. Cell Commun Signal. 2019;17:97. PMC6697957, F5
Possible Homo sapiens genes, matched automatically to the figure's text: DKK2, BMP2, SMAD5, SMAD1, SMAD2, SMAD3, APC, COL1A2, CTNNB1, LRP6, LRP5
Possible Mus musculus genes, matched automatically to the figure's text: Dkk2, Bmp2, Wnt5a, Smad5, Smad1, Smad2, Smad3, Apc, alp, Col1a2, Ctnnb1, Lrp6, Lrp5

Caption: Interaction within TGF-b/BMP, canonical and non-canonical signaling pathway in osteoblast, in addition to induces DKK2 to inhibit the canonical Wnt signaling pathway, TGF-b/BMP signaling also up-regulates the expression of Wnt5a In osteoblasts, and subsequently stimulating the expression of a number of genes involved with osteogenesis
